fluorocitrate
Rattus norvegicus, Comparative Toxicogenomics Database, MeSH C007744

Fluorocitrate results in decreased activity of protein:
- Aco1 (PMID 17469137)

Fluorocitrate results in decreased expression of protein:
- Fth1 (PMID 17469137)

Fluorocitrate results in increased expression of protein:
- Tfrc (PMID 17469137)

Interactions in context:
- fluorocitrate inhibits the reaction [Biological Factors results in increased expression of GRIN1 mRNA] (PMID 31004706)
- fluorocitrate inhibits the reaction [Biological Factors results in increased expression of GRIN1 protein] (PMID 31004706)
- fluorocitrate inhibits the reaction [Biological Factors results in increased expression of GRIN2A mRNA] (PMID 31004706)
- fluorocitrate inhibits the reaction [Biological Factors results in increased expression of GRIN2A protein] (PMID 31004706)
- fluorocitrate inhibits the reaction [Biological Factors results in increased expression of GRIN2B mRNA] (PMID 31004706)
- fluorocitrate inhibits the reaction [Biological Factors results in increased expression of GRIN2B protein] (PMID 31004706)

Effects on cell and tissue processes:
- fluorocitrate inhibits the reaction [Biological Factors results in increased positive regulation of apoptotic process], in Hippocampus, Neurons, Cells, Cultured (PMID 31004706)
